Candidate Homo sapiens genes, from OCR of the figure and alias matching: MMP1, TLR3, LEP, MMP2, MMP9, IFNG, NOS2, PPARG, TGFB1, IL1B, CAV1, MAPK14, VEGFA, IL10, HIF1A, AKT1, MAPK3, CCL2, MAPK1, FOS, NFKB1, TLR4, NOS3, HGF, CDC42, TP53, CD14, BCL2, ATM, BDNF, FAS

Caption: The PPI network of the 37 enriched genes from KEGG pathway analysis by Cytoscape. (a) “Degree” was set to represent the centrality of the PPI network. Purple nodes represent that their degree values were higher than or equal to the mean. The darker the color, the higher the value. (b) “Betweenness” was set to represent the centrality of the PPI network. Red nodes represent that their betweenness values were higher than or equal to the mean. The darker the color, the higher the value.
Paper: Common Genes Involved in Autophagy, Cellular Senescence and the Inflammatory Response in AMD and Drug Discovery Identified via Biomedical Databases. Shoubi Wang, et al. Transl Vis Sci Technol. 2021 Jan;10(1):14. PMC7804500, F4
Pathway figure: PPI network of the 37 enriched genes from KEGG pathway analysis by Cytoscape
